tRNA:m(4)X modification enzyme TRM13 homolog (gene TRMT13, UniProt Q9NUP7, HMDBP09044, locus 1p21.2); also called Coiled-coil domain-containing protein 76, tRNA [Gm4] methyltransferase

Organism: Homo sapiens
EC: 2.1.1.225
General function: Involved in methyltransferase activity
Specific function: tRNA methylase which 2'-O-methylates cytidine(4) in tRNA(Pro) and tRNA(Gly)(GCC), and adenosine(4) in tRNA(His) (By similarity).
Domains: TRM13 (PF05206), UPF0224 (PF05253), zf-TRM13_CCCH (PF11722)

Reactions:
S-Adenosylmethionine + rRNA = S-Adenosylhomocysteine + rRNA containing 2'-O-methyluridine (experimental data)
S-Adenosylmethionine + cytidine(4) in tRNA(Pro) = S-Adenosylhomocysteine + 2'-O-methylcytidine(4) in tRNA(Pro) (experimental data)
S-Adenosylmethionine + cytidine(4) in tRNA(Gly)(GCC) = S-Adenosylhomocysteine + 2'-O-methylcytidine(4) in tRNA(Gly)(GCC) (experimental data)
S-Adenosylmethionine + adenosine(4) in tRNA(His) = S-Adenosylhomocysteine + 2'-O-methyladenosine(4) in tRNA(His) (experimental data)

Associated metabolites:
S-Adenosylmethionine; S-Adenosylhomocysteine; 2'-O-Methylcytidine

Gene Ontology:
Biological process: tRNA processing
Function: methyltransferase activity; transferase activity, transferring one-carbon groups; transferase activity; catalytic activity
Molecular function: metal ion binding; methyltransferase activity
Process: metabolic process; rna metabolic process; macromolecule metabolic process; cellular macromolecule metabolic process; ncrna metabolic process; trna metabolic process; trna processing

References:
PMID 14702039, PMID 15489334, PMID 16710414, PMID 19413330, PMID 18703587